CCNE1: pathway-derived functional interactions
Reactome functional interaction network. Organism: Homo sapiens.

- CCNE1 acts on [activation, inhibition, same complex, same reaction] CDKN1A.
- CCNE1 acts on [activation] BARD1, BRCA1, E2F5, FOXM1, HDAC1, JAK2, RRN3.
- CCNE1 acts on [catalysis, same complex, shared input] CDC6, RPS27A, UBA52, UBB, UBC.
- CCNE1 acts on [catalysis] MDM2.
- CCNE1 acts on and is acted on by [activation] PTPN11.
- CCNE1 is acted on by [activation, same complex, same reaction, shared input] CDK4.
- CCNE1 is acted on by [catalysis, same complex, shared input] CUL1.
- CCNE1 is acted on by [catalysis] ADRM1, CDC25A, PRKN, PSMA1, PSMA2, PSMA3, PSMA4, PSMA5, PSMA6, PSMA7, PSMB1, PSMB10, PSMB2, PSMB3, PSMB4, PSMB5, PSMB6, PSMB7, PSMC1, PSMC2, PSMC3, PSMC4, PSMC5, PSMC6, PSMD1, PSMD11, PSMD12, PSMD13, PSMD14, PSMD2, PSMD3, PSMD6, PSMD7, PSMD8, SEM1.
- CCNE1 is functionally linked, without direction, to [activation, inhibition, same complex, shared input] RB1.
- CCNE1 is functionally linked, without direction, to [activation, inhibition] E2F1, E2F2, E2F3, TFDP1, TFDP2.
- CCNE1 is functionally linked, without direction, to [predicted, same complex, shared input] CDT1.
- CCNE1 is functionally linked, without direction, to [same complex, same reaction] CDKN1B.
- CCNE1 is functionally linked, without direction, to [same complex, shared input] CCT2, CCT3, CCT4, CCT5, CCT6A, CCT7, CCT8, CKS1B, ORC3, ORC4L, ORC5L, RHOBTB3, SKP1, SKP2, TCP1.
- CCNE1 is functionally linked, without direction, to [same complex] PCNA.
- CCNE1 is functionally linked, without direction, to [same reaction] CCND1, CCND2, CCND3, CDK6, MLST8, MTOR, RHOA, RPTOR.
- CCNE1 is inhibited by (-) [inhibition, same complex, shared input] CDK2.